Relations of Homo sapiens MSH6 in Comparative Toxicogenomics Database, through Pathway Commons
Gene-to-gene relations here were derived automatically, often by joining two papers through a shared chemical. They need not mean that one gene acts on the other.

MSH6 has its expression controlled by CYP3A4 [PMID 33884520]; NOG [PMID 27188386]; PIK3CA [PMID 20453058].
MSH6 has its state changed by OGA.
MSH6 is affected by (-)-demecolcine [PMID 23649840]; (S)-colchicine [PMID 24211769]; 1-chloro-2,4-dinitrobenzene; 17beta-estradiol [PMID 22082530, 23804311]; 4,4'-sulfonyldiphenol [PMID 31601247]; 5-aza-2'-deoxycytidine [PMID 22082530]; Copper [PMID 20971185, 30911355]; Enterolactone [PMID 19167446]; FR900359 [PMID 37730182]; Manganese [PMID 17175027]; Mercury [PMID 19937285]; N(alpha)-methyl-L-tryptophan [PMID 31054353]; N-acetyl-L-cysteine [PMID 28690196]; N-methyl-N-nitrosourea [PMID 16204460]; PhIP [PMID 26091049]; Resveratrol [PMID 18089832, 19167446, 23557933]; Silver [PMID 26014281]; adenine [PMID 24211769]; aflatoxin B1 [PMID 21641981]; all-trans-retinoic acid [PMID 15498508, 21934132, 33167477]; aristolochic acid A [PMID 33212167]; azathioprine [PMID 22623647]; benzo[a]pyrene [PMID 19770486, 21632981, 23313663, 25908611, 32234424]; benzo[a]pyrene diol epoxide I [PMID 20382639, 26238291]; bis(2-chloroethyl) sulfide [PMID 25102026].
MSH6 is affected by bisphenol A [PMID 21786754, 30903817, 37567409]; bortezomib [PMID 17659339]; cadmium dichloride [PMID 28690196]; caffeine [PMID 35688186]; cannabidiol [PMID 36519830]; celastrol [PMID 17010675]; chelator [PMID 30911355]; cisplatin [PMID 24211769]; copper(II) sulfate [PMID 19549813]; coumarin [PMID 35688186]; coumestrol [PMID 19167446]; cyclosporin A [PMID 25562108]; deguelin [PMID 33512557]; dorsomorphin [PMID 27188386]; doxorubicin [PMID 16404146, 29803840]; enzyme inhibitor [PMID 23301498]; ethyl methanesulfonate [PMID 24211769]; etoposide [PMID 24211769]; formaldehyde [PMID 23649840]; gedunin [PMID 17010675]; hydrogen peroxide [PMID 20044591]; hydroxyurea [PMID 24211769]; ivermectin [PMID 32959892]; leflunomide [PMID 28988120]; lycopene [PMID 16886892].
MSH6 is affected by manganese(II) chloride [PMID 17175027]; menadione [PMID 20044591]; methyl methanesulfonate [PMID 24211769]; mitomycin C [PMID 24211769]; paracetamol [PMID 22230336]; perfluorooctanoic acid [PMID 26879310]; phenobarbital [PMID 19159669]; phenylmercury acetate [PMID 26272509, 27188386]; picoxystrobin [PMID 33512557]; piroxicam [PMID 21858171]; quercetin [PMID 21632981]; reactive oxygen species [PMID 25800948]; sodium arsenite [PMID 16014739, 23804311, 25787150, 28690196]; tamibarotene [PMID 15498508]; tebufenpyrad [PMID 33512557]; tert-butyl hydroperoxide [PMID 15336504]; titanium dioxide [PMID 23825117]; urethane [PMID 28818685]; valproic acid [PMID 23179753, 25979313, 28001369, 29154799].
MSH6 is in a complex with MSH2 [PMID 7604264, 8942985, 9428522, 10748159, 10783165, 11005803 and 7 more]; PCNA [PMID 11005803, 16204460, 16303135].